chitin degradation III (carnivorous plants)

Organisms with evidence: Nepenthes alata, Nepenthes gracilis, Nepenthes mirabilis, Nepenthes rafflesiana
Source: PlantCyc 17.0

Identifier: PWY-6814
Pathway class: Chitin Degradation
Expected taxonomic range: Nepenthaceae
References: PMID 11525511, 20009546, 18183948

Summary:
A few plants have specialized their physiology to consume and digest insects as a source of nutrients [PMID 20009546]. There are several species of such carnivorous plants, Nepenthes popularly known as the pitcher plant is one such plant. The pitchers are specialized morphological adaptations geared to trap, retain and digest insects [PMID 21135573]. The pitcher contains fluids rich in digestive enzymes and is highly acidic. Studies have shown that, when a prey is trapped, the pH in the picther fluid drops. This is considered a significant step for digestion and absorption of prey-derived nutrients. The lowering of pH or acidification is brought about by proton-pumps. In this study [PMID 11525511], three kinds of pumps were identified which are spatially distributed in the pitchers. Plasma-membrane (PM) H+-ATPase gene, NaPHA3, was considerably higher in the pitchers followed by the putative vacuolar H+-ATPase gene, NaVHA1, or the putative vacuolar H+-pyrophosphatase gene, NaV-HP1. Expression analysis showed that PM H+-ATPase gene, Na-PHA1, was seen in the head cells of digestive glands in the lower part of pitchers, where proton extrusion may occur [PMID 11525511]. Several other enzymes are reported in the pitcher fluids such as beta-D-xylosidase, beta-1,3-glucanase and chitinases. The exact sequence of biochemical digestion of prey is yet to be elucidated, here we have shown a metabolic cluster of reactions that have been characterized so far: a) proton pumps, and b) chitinases from pitchers of Nepenthes [PMID 18183948]. The chitinases are essential for the degradation of the hard chitin exteriors of the insect preys.

Steps:
1. chitin + H2O => 2 chitodextrin (EC 3.2.1.14; 3.2.1.14-RXN)
   enzyme: acidic endochitinase [Nepenthes rafflesiana], encoded by Chit1; evidence: PMID 21633084. Note: A cDNA clone was isolated from N. rafflesiana pitchers, expressed in a heterlogous host and characterized for its biochemical properties. The gene encoded an endochitinase with a conserved sequence typical of Class II plant endochitinases or family 18 of the glycoside hydrolases. This enzyme is secreted into the pitcher as a response to a signal of the presence of a prey in the picther.
   enzyme: endochitinase [Nepenthes alata], encoded by CHIT1; evidence: PMID 18183948. Note: A proteomic analysis of Nepenthes rafflesiana pitcher fluid was performed and the secreted proteins were separated by SDS-PAGE. The protein bands were detected by silver staining. In-gel tryptic digestion, followed by peptide sequencing and homology searches identified one of the proteins to be a chitinase
   enzyme: chitinase [Arabidopsis thaliana], encoded by AT3G12500

Genes (3): Chit1, CHIT1, AT3G12500
